Candidate Drosophila melanogaster genes, from OCR of the figure and alias matching: PGRP-LE, Nox, Duox, PGRP-LC, imd, ec, upd3, upd2, man, Egfr, ee, eb, InR, tor, mTor

Caption: Homeostasis of the Drosophila intestinal epithelium is mediated by ISCs that respond to microbiota and damaging agents. Commensal and pathogenic bacteria are sensed by the intestinal epithelium and induce innate immune effectors including ROS and AMPs. Two ROS-producing enzymes, the NADPH oxidases, Duox and Nox, are activated in response to pathogens and commensals, respectively. Duox produces ROS in response to pathogen-derived uracil, whereas Nox produces ROS in response to commensal-derived lactate. The innate immunity Imd pathway controls ROS-resistant microbes. Recognition of the bacterially-derived peptidoglycan (PGN) by the transmembrane receptor PGRP-LC and by the intracellular receptor PGRP-LE leads to Imd activation and subsequent secretion of AMPs. Other PGRPs (PGRP-LB and PGRP-SC) are enzymatic and negatively regulate Imd. Intestinal homeostasis is mediated by ISC mitosis and subsequent differentiation. ISC activity is tightly regulated by evolutionarily conserved growth control signaling mechanisms, including the Hippo, IIS and TOR pathways. ISC proliferation is also regulated by secreted IL-6-like cytokines (Upd1, Upd2, Upd3) that trigger the Jak/STAT pathway. EC damage caused by pathogens, drugs and ROS induces the JNK pathway and elevates Upd3 in ECs, which, in turn, triggers Jak/STAT activation in the VM and the release of EGFs (Vein, Keren and Spitz) by the ISC niche. EGFs activate their receptor EGFR in the ISCs and promote ISC proliferation and tissue regeneration. The Wg morphogen is also induced in EBs and promotes ISC proliferation via cMyc in the infected midguts. EEs sense nutrients and serve as a link between the diet-stimulated Dilp3 expression in the VM, which controls ISC proliferation. (ROS: reactive oxygen species; AMPs: antimicrobial peptides; Duox: Dual oxidase; PGN: peptidoglycan; PGRP: peptidoglycan recognition proteins; InR: Insulin receptor; IIS: insulin/IGF-1 signaling; TOR: target of rapamycin; Upd1,2,3: Unpaired1,2,3; JNK: Jun kinase; EGF: epidermal growth factor; EGFR: epidermal growth factor receptor; Wg: Wingless; Dilp3: Drosophila Insulin-like peptide 3; VM: visceral muscle; ISC: intestinal stem cell; EB: enteroblast; EC: enterocyte; EE: enteroendocrine cell).
Paper: How Gut Microbes Nurture Intestinal Stem Cells: A Drosophila Perspective. Constantina Neophytou, et al. Metabolites. 2022 Feb;12(2):169. PMC8878600, F2
Pathway figure: How Gut Microbes Nurture Intestinal Stem Cells: A Drosophila Perspective
